Pathway: riboflavin biosynthesis
Organism: Aquifex aeolicus (strain VF5)

Class: Cofactor biosynthesis

Member: 2,5-diamino-6-ribosylamino-4(3H)-pyrimidinone 5'-phosphate reductase, gene ribD2 (aq_436), UniProt O66747, EC 1.1.1.302
  2,5-diamino-6-(1-D-ribitylamino)pyrimidin-4(3H)-one 5'-phosphate + NADP(+) = 2,5-diamino-6-(1-D-ribosylamino)pyrimidin-4(3H)-one 5'-phosphate + NADPH + H(+) [RHEA:27278] PMID:18671734
  2,5-diamino-6-(1-D-ribitylamino)pyrimidin-4(3H)-one 5'-phosphate + NAD(+) = 2,5-diamino-6-(1-D-ribosylamino)pyrimidin-4(3H)-one 5'-phosphate + NADH + H(+) [RHEA:27274] PMID:18671734
  Function: Catalyzes an early step in riboflavin biosynthesis, the NADPH-dependent reduction of the ribose side chain of 2,5-diamino-6-ribosylamino-4(3H)-pyrimidinone 5'-phosphate, yielding 2,5-diamino-6-ribitylamino-4(3H)-pyrimidinone 5'-phosphate.

Sub-pathway: 2-hydroxy-3-oxobutyl phosphate from D-ribulose 5-phosphate
Step 1 of 1: Riboflavin biosynthesis protein RibBA, gene ribBA (aq_350), UniProt O66679, EC 4.1.99.12, 3.5.4.25
  D-ribulose 5-phosphate = (2S)-2-hydroxy-3-oxobutyl phosphate + formate + H(+) [RHEA:18457]
  GTP + 4 H2O = 2,5-diamino-6-hydroxy-4-(5-phosphoribosylamino)-pyrimidine + formate + 2 phosphate + 3 H(+) [RHEA:23704]
  Cofactors: Mg(2+), Mn(2+), Zn(2+)
  Evidence for the pathway: by sequence model

Sub-pathway: 5-amino-6-(D-ribitylamino)uracil from GTP
Step 1 of 4: Riboflavin biosynthesis protein RibBA, gene ribBA (aq_350), UniProt O66679, EC 4.1.99.12, 3.5.4.25
  D-ribulose 5-phosphate = (2S)-2-hydroxy-3-oxobutyl phosphate + formate + H(+) [RHEA:18457]
  GTP + 4 H2O = 2,5-diamino-6-hydroxy-4-(5-phosphoribosylamino)-pyrimidine + formate + 2 phosphate + 3 H(+) [RHEA:23704]
  Cofactors: Mg(2+), Mn(2+), Zn(2+)
  Function: Catalyzes the conversion of D-ribulose 5-phosphate to formate and 3,4-dihydroxy-2-butanone 4-phosphate.
  Function: Catalyzes the conversion of GTP to 2,5-diamino-6-ribosylamino-4(3H)-pyrimidinone 5'-phosphate (DARP), formate and pyrophosphate.
  Evidence for the pathway: by sequence model
Step 2 of 4: Riboflavin biosynthesis protein RibD, gene ribD (aq_138), UniProt O66534, EC 3.5.4.26, 1.1.1.193
  2,5-diamino-6-hydroxy-4-(5-phosphoribosylamino)-pyrimidine + H2O + H(+) = 5-amino-6-(5-phospho-D-ribosylamino)uracil + NH4(+) [RHEA:21868]
  5-amino-6-(5-phospho-D-ribitylamino)uracil + NADP(+) = 5-amino-6-(5-phospho-D-ribosylamino)uracil + NADPH + H(+) [RHEA:17845]
  Cofactors: Zn(2+)
  Function: Converts 2,5-diamino-6-(ribosylamino)-4(3h)-pyrimidinone 5'-phosphate into 5-amino-6-(ribosylamino)-2,4(1h,3h)-pyrimidinedione 5'-phosphate.
Step 3 of 4: Riboflavin biosynthesis protein RibD, gene ribD (aq_138), UniProt O66534, EC 3.5.4.26, 1.1.1.193
  2,5-diamino-6-hydroxy-4-(5-phosphoribosylamino)-pyrimidine + H2O + H(+) = 5-amino-6-(5-phospho-D-ribosylamino)uracil + NH4(+) [RHEA:21868]
  5-amino-6-(5-phospho-D-ribitylamino)uracil + NADP(+) = 5-amino-6-(5-phospho-D-ribosylamino)uracil + NADPH + H(+) [RHEA:17845]
  Cofactors: Zn(2+)
  Function: Converts 2,5-diamino-6-(ribosylamino)-4(3h)-pyrimidinone 5'-phosphate into 5-amino-6-(ribosylamino)-2,4(1h,3h)-pyrimidinedione 5'-phosphate.

Sub-pathway: riboflavin from 2-hydroxy-3-oxobutyl phosphate and 5-amino-6-(D-ribitylamino)uracil
Step 1 of 2: 6,7-dimethyl-8-ribityllumazine synthase, gene ribH (aq_132), UniProt O66529, EC 2.5.1.78
  (2S)-2-hydroxy-3-oxobutyl phosphate + 5-amino-6-(D-ribitylamino)uracil = 6,7-dimethyl-8-(1-D-ribityl)lumazine + phosphate + 2 H2O + H(+) [RHEA:26152] PMID:11237620, PMID:12603336
  Function: Catalyzes the formation of 6,7-dimethyl-8-ribityllumazine by condensation of 5-amino-6-(D-ribitylamino)uracil with 3,4-dihydroxy-2-butanone 4-phosphate. This is the penultimate step in the biosynthesis of riboflavin.
  Evidence for the pathway: experimental (PMID:12684006)
Step 2 of 2: Riboflavin synthase, gene ribE (aq_1707), UniProt O67604, EC 2.5.1.9
  2 6,7-dimethyl-8-(1-D-ribityl)lumazine + H(+) = 5-amino-6-(D-ribitylamino)uracil + riboflavin [RHEA:20772]
  Function: Catalyzes the dismutation of two molecules of 6,7-dimethyl-8-ribityllumazine, resulting in the formation of riboflavin and 5-amino-6-(D-ribitylamino)uracil.
